VIVIT peptide
Homo sapiens, Comparative Toxicogenomics Database, MeSH C121611

Effects on cell and tissue processes:
- VIVIT peptide inhibits the reaction [Harmine results in increased cell population proliferation], in Insulin-Secreting Cells (PMID 25751815)
